Reactions and enzymes of one metabolic pathway
1. H2 + NAD+ = H+ + NADH
   enzyme: hydrogen dehydrogenase (EC 1.12.1.2); hydrogen dehydrogenase [NAD(P)+] (EC 1.12.1.5); ferredoxin hydrogenase (EC 1.12.7.2); hydrogenase (acceptor) (EC 1.12.99.6) [Escherichia coli K-12 hyaB, hybC, hyaA, hybO]
   note: natural substrates
   ids: KEGG R00700; MetaCyc HYDROGEN-DEHYDROGENASE-RXN,RXN-13947_WOP; BRENDA BR40491
Gene names in square brackets are Swiss-Prot proteins with that EC number.

Pathway: hydrogen production II (MetaCyc pathway; reactions matched in BKMS-react)